# Neurofibrillary tangle formation
Type: phenotype
Organism: Homo sapiens
Identifier: SIGNOR-PH58

Curated causal relations that act on it:
1. MAPT (Microtubule-associated protein tau) up-regulates Neurofibrillary tangle formation (phenotype) (indirect).
  Evidence (PMID 11578751; Homo sapiens): Tau is a multifunctional microtubule-associated protein that plays major roles in the assembly of microtubules, the stabilization of microtubules against dynamic instability, and in bridging these polymers with other cytoskeletal filaments 43, 44, 45, 46 and 47. In normal brain, the equilibrium between phosphorylations and dephosphorylations of tau modulates the stability of the cytoskeleton and consequently axonal morphology. The earliest modification found in Alzheimer brains consists of hyperphosphorylations on tau by the action of different protein kinase and phosphatase systems that appear to lead to structural and conformational changes in this protein, thus affecting its binding with tubulin and the capacity to promote microtubule assembly
2. MAPT (Microtubule-associated protein tau) down-regulates Neurofibrillary tangle formation (phenotype) (indirect).
  Evidence (PMID 11578751; Homo sapiens): Tau is a multifunctional microtubule-associated protein that plays major roles in the assembly of microtubules, the stabilization of microtubules against dynamic instability, and in bridging these polymers with other cytoskeletal filaments 43, 44, 45, 46 and 47. In normal brain, the equilibrium between phosphorylations and dephosphorylations of tau modulates the stability of the cytoskeleton and consequently axonal morphology. The earliest modification found in Alzheimer brains consists of hyperphosphorylations on tau by the action of different protein kinase and phosphatase systems that appear to lead to structural and conformational changes in this protein, thus affecting its binding with tubulin and the capacity to promote microtubule assembly